Cobalamin regulon
Deinococcus geothermalis DSM 11300, RegPrecise 3

Biological process: Cobalamin biosynthesis
Effector: Adenosylcobalamin
Regulator family: RF00174
Regulog: Cobalamin - Deinococcus-Thermus
Regulator type: RNA regulatory element
Size: 24 genes in 2 operons
Method: comparative genomics reconstruction; positions are relative to the first gene's start codon

Regulated operons:
Operon btuF-btuR-cbiE-cbiXC-cbiD-cbiL-cbiF-cbiG-cbiHJ-cobW-hoxN-cobN-Dgeo_2351-chlID-cbiA-cbiB-cobD-cbiP-cobU-cobT
  Element: CCGGCTTCTGCTATC... at -259 (score 35)
  btuF (Dgeo_2363): Vitamin B12 ABC transporter, B12-binding component BtuF
  btuR (Dgeo_2362): Cob(I)alamin adenosyltransferase (EC 2.5.1.17)
  cbiE (Dgeo_2361): Cobalt-precorrin-6y C5-methyltransferase (EC 2.1.1.-)
  cbiXC (Dgeo_2360): Sirohydrochlorin cobaltochelatase (EC 4.99.1.3) / Cobalt-precorrin-8x methylmutase (EC 5.4.1.2)
  cbiD (Dgeo_2359): Cobalt-precorrin-6 synthase, anaerobic
  cbiL (Dgeo_2358): Cobalt-precorrin-2 C20-methyltransferase (EC 2.1.1.130)
  cbiF (Dgeo_2357): Cobalt-precorrin-4 C11-methyltransferase (EC 2.1.1.133)
  cbiG (Dgeo_2356): Cobalamin biosynthesis protein CbiG
  cbiHJ (Dgeo_2355): Cobalt-precorrin-3b C17-methyltransferase / Cobalt-precorrin-6x reductase (EC 1.3.1.54)
  cobW (Dgeo_2354): Cobalamin synthesis protein
  hoxN (Dgeo_2353): HoxN/HupN/NixA family cobalt transporter
  cobN (Dgeo_2352): Cobaltochelatase, CobN subunit
  Dgeo_2351: Methyltransferase type 11
  chlID (Dgeo_2350): Cobalt chelatase, ChlI subunit / Cobalt chelatase, ChlD subunit
  cbiA (Dgeo_2349): Cobyrinic acid a,c-diamide synthase
  cbiB (Dgeo_2348): Adenosylcobinamide-phosphate synthase (EC 6.3.1.10)
  cobD (Dgeo_2875): L-threonine 3-O-phosphate decarboxylase (EC 4.1.1.81)
  cbiP (Dgeo_2874): Cobyric acid synthase
  cobU (Dgeo_2873): Adenosylcobinamide-phosphate guanylyltransferase (EC 2.7.7.62)
  cobT (Dgeo_2872): Nicotinate-nucleotide--dimethylbenzimidazole phosphoribosyltransferase (EC 2.4.2.21)
Operon btuF-btuC-btuD-COG3411
  Element: GGGAAAGACCGGTGA... at -244 (score 21.6)
  btuF (Dgeo_0025): Vitamin B12 ABC transporter, B12-binding component BtuF
  btuC (Dgeo_0024): Vitamin B12 ABC transporter, permease component
  btuD (Dgeo_0023): Vitamin B12 ABC transporter, ATP-binding component
  COG3411 (Dgeo_0022): Thioredoxin domain protein
